Rho GTPase-activating protein 39
KEGG ortholog K20649
Symbol: ARHGAP39

Functional classification
  KEGG Orthology (KO) > Brite Hierarchies > Protein families: genetic information processing > Membrane trafficking
  Membrane trafficking > Others > Rho GTPase associated proteins > Rho GTPase-activating proteins

Genes in model organisms
  Homo sapiens (human): ARHGAP39
  Mus musculus (house mouse): Arhgap39
  Drosophila melanogaster (fruit fly): RhoGAP93B
  Caenorhabditis elegans (nematode): Y92H12BL.4
  Rattus norvegicus (rat): Arhgap39
  Danio rerio (zebrafish): arhgap39, arhgap46a, arhgap46b

Cross-references
  GO: 0005096

References
  Lundstrom A et al. Vilse, a conserved Rac/Cdc42 GAP mediating Robo repulsion in tracheal cells and axons. Genes Dev 18:2161-71 (2004) PMID:15342493
